Regulated entity: GABRA5
Type: protein
Organism: Homo sapiens
Identifier: P31644
Protein name: Gamma-aminobutyric acid receptor subunit alpha-5

Curated causal relations that act on it:
1. PCDH19 (Protocadherin-19) stabilizes GABRA5 by binding; target in GABA-A (a5-b1-g2) receptor.
  Evidence (PMID 29360992; Rattus norvegicus, pyramidal neuron): Here, we found that PCDH19 binds the alpha subunits of GABAAR and regulates its surface availability and currents in cultured hippocampal neurons. The PCDH19 gene (Xp22.1) encodes the cell-adhesion protein protocadherin-19 (PCDH19) and is responsible for a neurodevelopmental pathology characterized by female-limited epilepsy, cognitive impairment and autistic features, the pathogenic mechanisms of which remain to be elucidated. Here, we identified a new interaction between PCDH19 and GABAA receptor (GABAAR) alpha subunits in the rat brain. PCDH19 shRNA-mediated downregulation reduces GABAAR surface expression and affects the frequency and kinetics of miniature inhibitory postsynaptic currents (mIPSCs) in cultured hippocampal neurons.